A pathway in Mus musculus.


Also drawn, without a connecting line: (Grm1, Grm5, Grm2, Grm3, Grm8, Grm4, Grm7, GRM6); (Gabbr1, Gabbr2); (Gprc5d, Gprc5c, Gprc5b, Gprc5a); Casr

Genes and proteins (15): Grm1, Grm5, Grm2, Grm3, Grm8, Grm4, Grm7, Grm6, Casr, Gabbr1, Gabbr2, Gprc5d, Gprc5c, Gprc5b, Gprc5a

This is the pathway: GPCRs, class C metabotropic glutamate, pheromone
Organism: Mus musculus. WikiPathways WP327.
This pathway was inferred from Homo sapiens pathway WP501(r21732)] with a 93% conversion rate.
Classified as: G protein mediated signaling pathway

This pathway was created using the GPCRDB (Horn et al., 1998), http://www.cmbi.kun.nl/7tm/. The groupings are based on the GPCR phylogenetic tree available from the GPCRDB and the training sets used by Karchin et al. (Bioinformatics, 2002, pg. 147-159). The labels indicate children and grandchildren of the various classes of GPCRs as described by these references.

Diagram labels: Metabotropic glutamate; GABA-B; Orphan GPRC5; Metabotropic glutamate other